Pathway: peptidoglycan biosynthesis
Organism: Synechococcus sp. (strain RCC307)

Class: Cell wall biogenesis

Member: D-alanine--D-alanine ligase, gene ddl (SynRCC307_0603), UniProt A5GRJ7, EC 6.3.2.4
  2 D-alanine + ATP = D-alanyl-D-alanine + ADP + phosphate + H(+) [RHEA:11224]
  Cofactors: Mg(2+), Mn(2+)
  Location: Cytoplasm
  Evidence for the pathway: by sequence model
Member: Phospho-N-acetylmuramoyl-pentapeptide-transferase, gene mraY (SynRCC307_2525), UniProt A5GX19, EC 2.7.8.13
  UDP-N-acetyl-alpha-D-muramoyl-L-alanyl-gamma-D-glutamyl-meso-2,6-diaminopimeloyl-D-alanyl-D-alanine + di-trans,octa-cis-undecaprenyl phosphate = di-trans,octa-cis-undecaprenyl diphospho-N-acetyl-alpha-D-muramoyl-L-alanyl-D-glutamyl-meso-2,6-diaminopimeloyl-D-alanyl-D-alanine + UMP [RHEA:28386]
  Cofactors: Mg(2+)
  Location: Cell inner membrane; Multi-pass membrane protein
  Evidence for the pathway: by sequence model
Member: UDP-N-acetylenolpyruvoylglucosamine reductase, gene murB (SynRCC307_0026), UniProt A5GPX0, EC 1.3.1.98
  UDP-N-acetyl-alpha-D-muramate + NADP(+) = UDP-N-acetyl-3-O-(1-carboxyvinyl)-alpha-D-glucosamine + NADPH + H(+) [RHEA:12248]
  Cofactors: FAD
  Location: Cytoplasm
  Evidence for the pathway: by sequence model
Member: UDP-N-acetylmuramate--L-alanine ligase, gene murC (SynRCC307_0027), UniProt A5GPX1, EC 6.3.2.8
  UDP-N-acetyl-alpha-D-muramate + L-alanine + ATP = UDP-N-acetyl-alpha-D-muramoyl-L-alanine + ADP + phosphate + H(+) [RHEA:23372]
  Location: Cytoplasm
  Evidence for the pathway: by sequence model
Member: UDP-N-acetylglucosamine--N-acetylmuramyl-(pentapeptide) pyrophosphoryl-undecaprenol N-acetylglucosamine transferase, gene murG (SynRCC307_2225), UniProt A5GW69, EC 2.4.1.227
  di-trans,octa-cis-undecaprenyl diphospho-N-acetyl-alpha-D-muramoyl-L-alanyl-D-glutamyl-meso-2,6-diaminopimeloyl-D-alanyl-D-alanine + UDP-N-acetyl-alpha-D-glucosamine = di-trans,octa-cis-undecaprenyl diphospho-[N-acetyl-alpha-D-glucosaminyl-(1->4)]-N-acetyl-alpha-D-muramoyl-L-alanyl-D-glutamyl-meso-2,6-diaminopimeloyl-D-alanyl-D-alanine + UDP + H(+) [RHEA:31227]
  Location: Cell inner membrane; Peripheral membrane protein; Cytoplasmic side
  Function: Cell wall formation. Catalyzes the transfer of a GlcNAc subunit on undecaprenyl-pyrophosphoryl-MurNAc-pentapeptide (lipid intermediate I) to form undecaprenyl-pyrophosphoryl-MurNAc-(pentapeptide)GlcNAc (lipid intermediate II).
  Evidence for the pathway: by sequence model
